MNXR206602: reaction in the MetaNetX namespace

Reaction: trans-2-cis,cis-4,8-tetradecatrienoyl-CoA + H(+) + NADPH = trans-3-cis-8-tetradecadienoyl-CoA + NADP(+)
Mass and charge balanced.

The same reaction in each source database:
- VMH RE3001M: h + Nicotinamide adenine dinucleotide phosphate - reduced + trans-2-cis,cis-4,8-tetradecatrienoyl-CoA => Nicotinamide adenine dinucleotide phosphate + trans-3-cis-8-tetradecadienoyl-CoA
